Reaction: NADH + O2 + 3-Methoxycatechol <-> NAD+ + H2O + Formaldehyde + 1,2,3-Trihydroxybenzene (SABIO-RK)

Amycolatopsis sp.: With a cytochrome as acceptor (EC 1.14.14 1.6.2), gcoA (P0DPQ7), gcoB (P0DPQ8). Source: A promiscuous cytochrome P450 aromatic O-demethylase for lignin bioconversion (PMID 29950589).
  O2 + NADH + 3-Methoxycatechol => NAD+ + H2O + 1,2,3-Trihydroxybenzene + Formaldehyde; rate law Michaelis-Menten; recombinant; 25 °C; concentration(unknown compound) 2e-07 M, concentration(3-Methoxycatechol) 5e-06 to 0.0003 M, concentration(NADH) 0.0003 M, kcat/Km(3-Methoxycatechol) 7.5e+04 ± 7000 M^-1 s^-1, kcat 2.1 ± 0.05 s^-1, Km(3-Methoxycatechol) 3e-05 ± 3e-06 M